Source: MetaCyc pathway diagram

Processes:
1. phthalate + NADH + H+ + O2 => phthalate 3,4-cis-dihydrodiol + NAD+
   catalysed by: phthalate 3,4-dioxygenase (phthalate 3,4-dioxygenase alpha subunit, phthalate 3,4-dioxygenase ferredoxin reductase subunit, phthalate 3,4-dioxygenase beta subunit, phthalate 3,4-dioxygenase ferredoxin subunit); phthalate 3,4-dioxygenase (phthalate 3,4-dioxygenase ferredoxin reductase subunit, phthalate 3,4-dioxygenase beta subunit, phthalate 3,4-dioxygenase ferredoxin subunit, phthalate 3,4-dioxygenase alpha subunit)
2. phthalate 3,4-cis-dihydrodiol + NAD+ => 3,4-dihydroxyphthalate + H+ + NADH
   catalysed by: phthalate 3,4-dihydrodiol dehydrogenase
3. 3,4-dihydroxyphthalate + H+ => protocatechuate + CO2
   catalysed by: 3,4-dihydroxyphthalate decarboxylase

The pathway described above is: phthalate degradation (aerobic)

Identifier: PWY5F9-3233
